Organism: Escherichia coli O45:K1 (strain S88 / ExPEC)

Sub-pathway: L-isoleucine from 2-oxobutanoate
Step 2 of 4: Ketol-acid reductoisomerase (NADP(+)), gene ilvC (ECS88_4197), UniProt B7MGI6, EC 1.1.1.86
  (2R)-2,3-dihydroxy-3-methylbutanoate + NADP(+) = (2S)-2-acetolactate + NADPH + H(+) [RHEA:22068]
  (2R,3R)-2,3-dihydroxy-3-methylpentanoate + NADP(+) = (S)-2-ethyl-2-hydroxy-3-oxobutanoate + NADPH + H(+) [RHEA:13493]
  Cofactors: Mg(2+)
  Evidence for the pathway: by sequence model
Step 3 of 4: Dihydroxy-acid dehydratase, gene ilvD (ECS88_4194), UniProt B7MGI3, EC 4.2.1.9
  (2R)-2,3-dihydroxy-3-methylbutanoate => 3-methyl-2-oxobutanoate + H2O [RHEA:24809]
  (2R,3R)-2,3-dihydroxy-3-methylpentanoate => (S)-3-methyl-2-oxopentanoate + H2O [RHEA:27694]
  Cofactors: [2Fe-2S] cluster, Mg(2+)
  Evidence for the pathway: by sequence model

Pathway: L-isoleucine biosynthesis (amino-acid biosynthesis) in Escherichia coli O45:K1 (strain S88 / ExPEC).
